EC 3.1.1.33: 6-acetylglucose deacetylase

Reaction catalysed:
- 6-acetyl-D-glucose + H2O = D-glucose + acetate + H(+)
Class: Hydrolases (EC 3.-.-.-) > Acting on ester bonds (EC 3.1.-.-) > Carboxylic ester hydrolases (EC 3.1.1.-)
Rhea reactions: 6-acetyl-D-glucose + H2O = D-glucose + acetate + H(+) (RHEA:18485)
